Organism: Pseudomonas savastanoi pv. phaseolicola (strain 1448A / Race 6) (Pseudomonas syringae pv. phaseolicola (strain 1448A / Race 6))

Sub-pathway: D-glyceraldehyde 3-phosphate and glycerone phosphate from D-glucose
Step 2 of 4: Glucose-6-phosphate isomerase, gene pgi (PSPPH_0852), UniProt Q48N88, EC 5.3.1.9
  alpha-D-glucose 6-phosphate = beta-D-fructose 6-phosphate [RHEA:11816]
  Location: Cytoplasm
  Evidence for the pathway: by sequence model

Sub-pathway: D-glyceraldehyde 3-phosphate from glycerone phosphate
Step 1 of 1: Triosephosphate isomerase, gene tpiA (PSPPH_4195), UniProt Q48E73, EC 5.3.1.1
  D-glyceraldehyde 3-phosphate = dihydroxyacetone phosphate [RHEA:18585]
  Location: Cytoplasm
  Evidence for the pathway: by sequence model

Sub-pathway: pyruvate from D-glyceraldehyde 3-phosphate
Step 2 of 5: Phosphoglycerate kinase, gene pgk (PSPPH_4819), UniProt Q48CH7, EC 2.7.2.3
  (2R)-3-phosphoglycerate + ATP = (2R)-3-phospho-glyceroyl phosphate + ADP [RHEA:14801]
  Location: Cytoplasm
  Evidence for the pathway: by sequence model
Step 3 of 5: 2,3-bisphosphoglycerate-independent phosphoglycerate mutase, gene gpmI (PSPPH_4916), UniProt Q48C87, EC 5.4.2.12
  (2R)-2-phosphoglycerate = (2R)-3-phosphoglycerate [RHEA:15901]
  Cofactors: Mn(2+)
  Function: Catalyzes the interconversion of 2-phosphoglycerate and 3-phosphoglycerate.
  Evidence for the pathway: by sequence model
Step 4 of 5: Enolase, gene eno (PSPPH_3820), UniProt Q48F79, EC 4.2.1.11
  (2R)-2-phosphoglycerate = phosphoenolpyruvate + H2O [RHEA:10164]
  Cofactors: Mg(2+)
  Location: Cytoplasm. Secreted. Cell surface
  Function: Catalyzes the reversible conversion of 2-phosphoglycerate (2-PG) into phosphoenolpyruvate (PEP). It is essential for the degradation of carbohydrates via glycolysis.
  Evidence for the pathway: by sequence model

Pathway: glycolysis (carbohydrate degradation) in Pseudomonas savastanoi pv. phaseolicola (strain 1448A / Race 6) (Pseudomonas syringae pv. phaseolicola (strain 1448A / Race 6)).
